chloro(2,2'-6',2''-terpyridine)(2,2'-bipyridine)ruthenium
Homo sapiens, Comparative Toxicogenomics Database, MeSH C095932

Chloro(2,2'-6',2''-terpyridine)(2,2'-bipyridine)ruthenium results in increased activity of protein:
- TP53 (PMID 19682442)
